Kat6a (MGI:MGI:2442415)
GO-CAM causal activity model. Organism: Mus musculus.

Annotated activities:
- Kat6a has chromatin binding; input Tbx1 [genetic interaction: PMID 22921202]
- Kat6a has chromatin binding; input Tbx5 [genetic interaction: PMID 22921202]
- Kat6a has histone H3K9 acetyltransferase activity [mutant phenotype: PMID 22921202]
- Kat6a acts causally upstream of or within face morphogenesis [genetic interaction: PMID 22921202]
- Kat6a acts causally upstream of or within somatic stem cell population maintenance (acts on population of hematopoietic stem cell) [mutant phenotype: PMID 16651658]
- Kat6a acts causally upstream of or within somatic stem cell population maintenance (occurs in liver; acts on population of hematopoietic stem cell) [mutant phenotype: PMID 16702405]
- Kat6a acts causally upstream of or within embryonic hemopoiesis [mutant phenotype: PMID 16702405]
- Kat6a acts causally upstream of or within heart morphogenesis [mutant phenotype: PMID 22921202]
- Kat6a acts causally upstream of or within aorta morphogenesis [mutant phenotype: PMID 22921202]
- Kat6a acts causally upstream of or within negative regulation of DNA-templated transcription [mutant phenotype: PMID 22921202]
- Kat6a has protein binding; input Spi1 [physical interaction: PMID 16702405]
Other statements:
- Kat6a (located in nucleus) [direct assay: PMID 10716735]